Pathway figure: (+)-9-Trifluoroethoxy-Alpha-Dihydrotetrabenazine as a Highly Potent Vesicular Monoamine Transporter 2 Inhibitor for Tardive Dyskinesia
Paper: (+)-9-Trifluoroethoxy-α-Dihydrotetrabenazine as a Highly Potent Vesicular Monoamine Transporter 2 Inhibitor for Tardive Dyskinesia. Wenyan Wang, et al. Front Pharmacol. 2021;12:770377. PMC8689140, F1

Caption: Metabolic pathways of tetrabenazine and deutetrabenazine (A) valbenazine (B) and (+)-9-trifluoroethoxy-α-dihydrotetrabenazine [(+)-13e] (C). Note: the numbers 1, 2, 3 and 4 in B and C are marked outside the square brackets of the chemical group to indicate the metabolic pathway of the corresponding chemical sites.
